Cdkn2c (cyclin dependent kinase inhibitor 2C)
Mus musculus, PhosphoSitePlus regulatory sites

Protein type: Cell cycle regulation; Inhibitor; Protein kinase, regulatory subunit
UniProt: Q60772

Modified sites with a known effect (2):
- K46 ubiquitylation: RTALQVMkLGNPEIA | function: protein degradation | PMID 19029828
- K112 ubiquitylation: LPLHLAAkEGHLPVV | domain Ank_2 | function: protein degradation | PMID 19029828
